Pathway: ubiquinone biosynthesis
Organism: Drosophila mojavensis (Fruit fly)

Class: Cofactor biosynthesis

Member: Ubiquinone biosynthesis protein COQ4 homolog, mitochondrial, gene GI12883, UniProt B4KZ16, EC 4.1.1.130
  a 4-hydroxy-3-methoxy-5-(all-trans-polyprenyl)benzoate + H(+) = a 2-methoxy-6-(all-trans-polyprenyl)phenol + CO2 [RHEA:81179]
  Cofactors: Zn(2+)
  Location: Mitochondrion inner membrane; Peripheral membrane protein; Matrix side
  Evidence for the pathway: by sequence model
